MNXR157356: Fatty Acid Beta Oxidation (C16:3->C16:4), Peroxisomal

Reaction: H2O2 + (2E,4Z,7Z,10Z)-hexadecatetraenoyl-CoA = O2 + 4,7,10-Hexadecatrienoyl Coenzyme A
Mass and charge balanced.
Compounds:
- H2O2 (MNXM732620; chebi:16240), H2O2, charge 0, SMILES [H]OO[H]
- (2E,4Z,7Z,10Z)-hexadecatetraenoyl-CoA (MNXM744730; chebi:233783), C37H54N7O17P3S, charge -4, SMILES CCCCC/C=C\C/C=C\C/C=C\C=C\C(=O)SCCNC(=O)CCNC(=O)[C@H](O)C(C)(C)COP(=O)([O-])OP(=O)([O-])OC[C@H]1O[C@@H](N2C=NC3=C2N=CN=C3N)[C@H](O)[C@@H]1OP(=O)([O-])[O-]
- O2 (MNXM735438; chebi:15379), O2, charge 0, SMILES O=O
- 4,7,10-Hexadecatrienoyl Coenzyme A (MNXM744450; biggM:4hexdtricoa), C37H56N7O17P3S, charge -4, SMILES CCCCC/C=C\C/C=C\CC=CCCC(=O)SCCNC(=O)CCNC(=O)[C@H](O)C(C)(C)COP(=O)([O-])OP(=O)([O-])OC[C@H]1O[C@@H](N2C=NC3=C2N=CN=C3N)[C@H](O)[C@@H]1OP(=O)([O-])[O-]

The same reaction in each source database:
- BiGG FAOXC163C164x (Fatty Acid Beta Oxidation (C16:3->C16:4), Peroxisomal): Hydrogen peroxide + 2,4,7,10-Hexadecatetraenoyl Coenzyme A = O2 O2 + 4,7,10-Hexadecatrienoyl Coenzyme A
